IPs transport between cytosol and ER lumen

Organism: Homo sapiens
Source: Reactome R-HSA-1855184; GO: myo-inositol phosphate transport (GO:0033271)

Inositol phosphates IP4, IP5, and IP6 are exported from the cytosol to the endoplasmic reticulum (ER) lumen (Caffrey et al. 1999, Chi et al. 1999). The molecular details of these transport processes remain uncertain. They are represented here as myo-inositol transmembrane transport enabled by an unknown transporter protein associated with the ER membrane.
PMID: 10087200, 9923613

Parent pathway: Inositol phosphate metabolism

Steps (the source gives no order):

Reaction 1: IP6 transports from the cytosol to the ER lumen
Reaction: IP6 [cytosol] → IP6 [endoplasmic reticulum lumen]
Catalyst: unknown PI transporter [endoplasmic reticulum membrane], myo-inositol transmembrane transporter activity
1,2,3,4,5,6-hexakisphosphate (IP6) translocates from the cytosol to the endoplasmic reticulum (ER) lumen (Caffrey et al. 1999).
Where:
  IP6 = myo-inositol hexakisphosphate(12-)
PMID: 9923613
Follows, from another pathway: I(1,3,4,5,6)P5 is phosphorylated to IP6 by IPPK in the cytosol (in Synthesis of pyrophosphates in the cytosol); 5-PP-IP5 is dephosphorylated to IP6 by NUDT(1) in the cytosol (in Synthesis of pyrophosphates in the cytosol); 1/3 PP-IP5 is dephosphorylated to IP6 by NUDT(1) in the cytosol (in Synthesis of pyrophosphates in the cytosol)
Leads on, in another pathway, to: IP6 is dephosphorylated to I(1,2,4,5,6)P5 by MINPP1 in the ER lumen (in Synthesis of IPs in the ER lumen)

Reaction 2: I(1,3,4,5,6)P5 transports from the cytosol to the ER lumen
Reaction: I(1,3,4,5,6)P5 [cytosol] → I(1,3,4,5,6)P5 [endoplasmic reticulum lumen]
Catalyst: unknown PI transporter [endoplasmic reticulum membrane], myo-inositol transmembrane transporter activity
Inositol 1,3,4,5,6-pentakisphosphate I(1,3,4,5,6)P5 translocates from the cytosol to the endoplasmic reticulum (ER) lumen (Caffrey et al. 1999, Chi et al. 1999).
Where:
  I(1,3,4,5,6)P5 = myo-inositol 1,3,4,5,6-pentakisphosphate(10-)
PMID: 10087200, 9923613
Follows, from another pathway: I(1,3,4,5,6)P5 transports from the nucleus to the cytosol (in IPs transport between nucleus and cytosol); I(3,4,5,6)P4 is phosphorylated to I(1,3,4,5,6)P5 by ITPK1 in the cytosol (in Synthesis of pyrophosphates in the cytosol); PP-IP4 is dephosphorylated to I(1,3,4,5,6)P5 by NUDT4 in the cytosol (in Synthesis of pyrophosphates in the cytosol); I(1,3,4,5,6)P5 transports from the ER lumen to the cytosol (in IPs transport between ER lumen and cytosol)
Leads on, in another pathway, to: I(1,3,4,5,6)P5 transports from the ER lumen to the nucleus (in IPs transport between ER lumen and nucleus); I(1,3,4,5,6)P5 is dephosphorylated to I(1,4,5,6)P4 by MINPP1 in the ER lumen (in Synthesis of IPs in the ER lumen); I(1,3,4,5,6)P5 transports from the ER lumen to the cytosol (in IPs transport between ER lumen and cytosol)

Reaction 3: I(1,3,4,5)P4 transports from the cytosol to the ER lumen
Reaction: I(1,3,4,5)P4 [cytosol] → I(1,3,4,5)P4 [endoplasmic reticulum lumen]
Catalyst: unknown PI transporter [endoplasmic reticulum membrane], myo-inositol transmembrane transporter activity
Inositol 1,3,4,5-tetrakisphosphate (I(1,3,4,5)P4) translocates from the cytosol to the endoplasmic reticulum (ER) lumen (Caffrey et al. 1999, Chi et al. 1999).
Where:
  I(1,3,4,5)P4 = 1D-myo-inositol 1,3,4,5-tetrakisphosphate(8-)
PMID: 10087200, 9923613
Follows, from another pathway: I(1,4,5)P3 is phosphorylated to I(1,3,4,5)P4 by ITPKA/B/C in the cytosol (in Synthesis of IP3 and IP4 in the cytosol); I(1,3,4)P3 is phosphorylated to I(1,3,4,5)P4 by ITPK1 in the cytosol (in Synthesis of IP3 and IP4 in the cytosol)
Leads on, in another pathway, to: I(1,3,4,5)P4 is dephosphorylated to I(1,4,5)P3 by MINPP1 in the ER lumen (in Synthesis of IPs in the ER lumen)